Organism: Saccharomyces cerevisiae
Category: Metabolite Pathway / Metabolic

Summary:
The biosynthesis of steroids begins with acetyl coa being turned into acetoacetyl through a acetoacetyl CoA thiolase. Acetoacetyl -CoA reacts with an acetyl-CoA and water through a 3-hydroxy 3-methylglutaryl coenzyme A synthase resulting in the release of coenzyme A, hydrogen ion and (S)-3-hydroxy-3-methylglutaryl-CoA. The latter compound reacts with NADPH and a hydrogen ion through a 3-hydroxy-3-methylglutaryl-coenzyme A resulting in the release of coenzyme A , NADP and mevalonate. Mevalonate is then phosphorylated through an ATP driven kinase mevalonate kinase resulting in the release of ADP, hydrogen ion and mevalonate 5-phosphate. The latter compound is phosphorylated through an ATP driven kinase, phosphomevalonate kinase resulting in the release of ADP and mevalonate diphosphate. This latter compound then reacts with an ATP driven mevalonate diphosphate decarboxylase resulting in the release of ADP, carbon dioxide, a phosphate and a isopentenyl diphosphate. The latter compound can be isomerized into dimethylallyl diphosphate or reacth with a dimethylallyl diphosphate to produce geranyl diphosphate. Geranyl diphosphate reacts with a isopentenyl through a farnesyl diphosphate synthase resulting in the release of diphosphate and farnesyl diphosphate. The latter compound reacts with hydrogen ion, NADPH through a squalene synthetase resulting in the release NADP, pyrophosphate and squalene. The latter compound reacts with hydrogen ion NADPH and oxygen through squalene monooxygenase resulting in the release of NADP, Water and (3S)-2,3-epoxy-2,3-dihydrosqualene. The latter compound reacts through a 2,3-oxidosqualene lanosterol cyclase resulting in the release of lanosterol. Lanosterol reacts with hydrogen ion, NADPH, and oxygen through a cytochrome P450 lanosterol 14a demethylase resulting in the release of formate, water, NADP and 14-demethyllanosterol. The latter compound reacts with hydrogen ion and NADPH through a c-14 sterol reductase resulting in the release of NADP and 4,4-dimethylzymosterol. The latter compound reacts with methylsterol monooxygenase resulting in the release of 4α-hydroxymethyl-4β-methyl-5α-cholesta-8,24-dien-3β-ol which reacts with methylsterol monooxygenase twice to obtain 4α-carboxy-4β-methyl-5α-cholesta-8,24-dien-3β-ol. The latter compound then reacts with an NADP C-3 sterol dehydrogenase resulting in the release of water, NADP and 3-dehydro-4-methylzymosterol. The latter compound then reacts with NADPH and a hydrogen ion through a 3-keto sterol reductase resulting in the release of NADP and 4alpha-methyl-zymosterol. The latter compound then reacts with a methylsterol monooxygenase 3 times, followed by one reaction with c-sterol dehydrogenase and one reaction with 3-keto sterol reductase resulting in the release of a zymosterol. The latter compound reacts with SAM through a sterol methyltransferase resulting in the release of s-adenosylhomocysteine and fecosterol. Fecosterol is isomerized into episterol. The latter compound reacts with c-5 sterol desaturase resulting in the release of ergosta-5,7,24(28)-trien-3β-ol which then reacts with a c-22 sterol desaturase resulting in the release of ergosta-5,7,22,24(28)-tetraen-3-β-ol. This latter compound then reacts with a C-24 sterol reductase resulting in the release of an ergosterol.

Proteins:
C-3 sterol dehydrogenase (ERG26, P53199); Methylsterol monooxygenase (ERG25, P53045); 3-ketoacyl-CoA thiolase, peroxisomal (POT1, P27796); C-22 sterol desaturase (ERG5, P54781); C-5 sterol desaturase (ERG3, P32353); C-24 sterol reductase (ERG4, P25340); 3-keto sterol reductase (ERG27, Q12452); C-8 sterol isomerase (ERG2, P32352); Sterol 24-C-methyltransferase (ERG6, P25087); mevalonate kinase (ERG12, P07277); 3-hydroxy-3-methylglutaryl-coenzyme A reductase 2 (HMG2, P12684); 3-hydroxy-3-methylglutaryl-coenzyme A reductase 1 (HMG1, P12683); Lanosterol synthase (ERG7, P38604); squalene monooxygenase (ERG1, P32476); Delta(14)-sterol reductase (ERG24, P32462); Lanosterol 14-alpha demethylase (ERG11, P10614); Isopentenyl-diphosphate Delta-isomerase (IDI1, P15496); Diphosphomevalonate decarboxylase (MVD1, P32377); Squalene synthase (ERG9, P29704); Farnesyl pyrophosphate synthase (ERG20, P08524); Phosphomevalonate kinase (ERG8, P24521)

Metabolites:
(S)-2,3-Epoxysqualene; (S)-5-Diphosphomevalonic acid; 24,25-Dihydrolanosterol; 3-Hydroxy-3-methylglutaryl-CoA; 3-Keto-4-methylzymosterol; 4,4-Dimethyl-5a-cholesta-8,24-dien-3-b-ol; 4,4-Dimethylcholesta-8,14,24-trienol; 4a-Methylzymosterol; 4α-carboxy-5α-cholesta-8,24-dien-3β-ol; 4α-formyl-4β-methyl-5α-cholesta-8,24-dien-3β-ol; 4α-formyl-5α-cholesta-8,24-dien-3β-ol; 4α-hydroxymethyl-4β-methyl-5α-cholesta-8,24-dien-3β-ol; 4α-hydroxymethyl-5α-cholesta-8,24-dien-3β-ol; 4β-methyl-4α-carboxy-cholesta-8,24-dien-3β-ol; 5,7,24(28)-Ergostatrienol; 5α-cholesta-8,24-dien-3-one; Acetoacetyl-CoA; Acetyl-CoA; Adenosine diphosphate; Adenosine triphosphate; Carbon dioxide; Coenzyme A; Dimethylallylpyrophosphate; Episterol; Ergosterol; Farnesyl pyrophosphate; Formic acid; Geranyl-PP; Hydrogen Ion; Isopentenyl pyrophosphate; Lanosterol; Mevalonic acid; Mevalonic acid-5P; NADP; NADPH; Oxygen; Phosphate; Pyrophosphate; S-Adenosylhomocysteine; S-Adenosylmethionine; Squalene; Water; Zymosterol; ergosta-5,7,22,24(28)-tetraen-3-β-ol; fecosterol; ferricytochrome c; ferrocytochrome c

Steps:
1. 2 Acetyl-CoA <=> Acetoacetyl-CoA + Coenzyme A; catalyst: 3-ketoacyl-CoA thiolase, peroxisomal (POT1); EC 2.3.1.9; in Cytoplasm
2. Water + Acetoacetyl-CoA + Acetyl-CoA => 3-Hydroxy-3-methylglutaryl-CoA + Coenzyme A; in Cytoplasm
3. 3-Hydroxy-3-methylglutaryl-CoA + NADPH => NADP + Mevalonic acid + Coenzyme A; catalyst: 3-hydroxy-3-methylglutaryl-coenzyme A reductase (HMG1, HMG2); EC 1.1.1.34; in Endoplasmic Reticulum
4. Adenosine triphosphate + Mevalonic acid => Mevalonic acid-5P + Adenosine diphosphate; catalyst: mevalonate kinase (ERG12); EC 2.7.1.36; in Cytoplasm
5. Adenosine triphosphate + Mevalonic acid-5P => (S)-5-Diphosphomevalonic acid + Adenosine diphosphate; catalyst: Phosphomevalonate kinase (ERG8); EC 2.7.4.2; in Peroxisome
6. Adenosine triphosphate + (S)-5-Diphosphomevalonic acid => Carbon dioxide + Isopentenyl pyrophosphate + Adenosine diphosphate + Phosphate; catalyst: Diphosphomevalonate decarboxylase (MVD1); EC 4.1.1.33; in Cytoplasm
7. Isopentenyl pyrophosphate <=> Dimethylallylpyrophosphate; catalyst: Isopentenyl-diphosphate Delta-isomerase (IDI1); EC 5.3.3.2; in Peroxisome
8. Dimethylallylpyrophosphate + Isopentenyl pyrophosphate => Geranyl-PP + Pyrophosphate; catalyst: Geranylgeranyl pyrophosphate synthase, Farnesyl pyrophosphate synthase (ERG20); in Cytoplasm
9. Isopentenyl pyrophosphate + Geranyl-PP => Farnesyl pyrophosphate + Pyrophosphate; catalyst: Farnesyl pyrophosphate synthase (ERG20), Geranylgeranyl pyrophosphate synthase; in Cytoplasm
10. 2 Farnesyl pyrophosphate + NADPH => Squalene + 2 Pyrophosphate + NADP; catalyst: Squalene synthase (ERG9); EC 2.5.1.21; in Endoplasmic Reticulum Membrane
11. Oxygen + Squalene + NADPH => Water + (S)-2,3-Epoxysqualene + NADP; catalyst: squalene monooxygenase (ERG1); EC 1.14.13.132; in Endoplasmic Reticulum Membrane
12. (S)-2,3-Epoxysqualene => Lanosterol; catalyst: Lanosterol synthase (ERG7); EC 5.4.99.7; in Cytoplasm
13. Lanosterol + NADPH <=> 24,25-Dihydrolanosterol + NADP; EC 1.3.1.72; in Endoplasmic Reticulum Membrane
14. Lanosterol + 3 Oxygen + 3 NADPH => 4 Water + Formic acid + 4,4-Dimethylcholesta-8,14,24-trienol + 3 NADP; catalyst: Lanosterol 14-alpha demethylase (ERG11); EC 1.14.13.70; in Endoplasmic Reticulum Membrane
15. NADPH + 4,4-Dimethylcholesta-8,14,24-trienol => 4,4-Dimethyl-5a-cholesta-8,24-dien-3-b-ol + NADP; catalyst: Delta(14)-sterol reductase (ERG24); EC 1.3.1.70; in Endoplasmic Reticulum Membrane
16. Hydrogen Ion + Oxygen + 4,4-Dimethyl-5a-cholesta-8,24-dien-3-b-ol + NADPH => Water + NADP + 4α-hydroxymethyl-4β-methyl-5α-cholesta-8,24-dien-3β-ol; catalyst: Methylsterol monooxygenase (ERG25)
17. Hydrogen Ion + Oxygen + 4α-hydroxymethyl-4β-methyl-5α-cholesta-8,24-dien-3β-ol + NADPH => Water + NADP + 4α-formyl-4β-methyl-5α-cholesta-8,24-dien-3β-ol; catalyst: Methylsterol monooxygenase (ERG25)
18. Oxygen + 4α-formyl-4β-methyl-5α-cholesta-8,24-dien-3β-ol + NADPH => Water + 4β-methyl-4α-carboxy-cholesta-8,24-dien-3β-ol + NADP; catalyst: Methylsterol monooxygenase (ERG25)
19. 4β-methyl-4α-carboxy-cholesta-8,24-dien-3β-ol + NADP => 3-Keto-4-methylzymosterol + Carbon dioxide + NADPH; catalyst: C-3 sterol dehydrogenase (ERG26); EC 1.1.1.170
20. 3-Keto-4-methylzymosterol + Hydrogen Ion + NADPH => 4a-Methylzymosterol + NADP; catalyst: 3-keto sterol reductase (ERG27); EC 1.1.1.270
21. 4a-Methylzymosterol + Hydrogen Ion + Oxygen + NADPH => Water + 4α-hydroxymethyl-5α-cholesta-8,24-dien-3β-ol + NADP; catalyst: Methylsterol monooxygenase (ERG25)
22. 4α-hydroxymethyl-5α-cholesta-8,24-dien-3β-ol + Hydrogen Ion + Oxygen + NADPH => Water + NADP + 4α-formyl-5α-cholesta-8,24-dien-3β-ol; catalyst: Methylsterol monooxygenase (ERG25)
23. 4α-formyl-5α-cholesta-8,24-dien-3β-ol + Oxygen + NADPH => Water + 4α-carboxy-5α-cholesta-8,24-dien-3β-ol + NADP; catalyst: Methylsterol monooxygenase (ERG25)
24. 4α-carboxy-5α-cholesta-8,24-dien-3β-ol + NADP => 5α-cholesta-8,24-dien-3-one + Carbon dioxide + NADPH; catalyst: C-3 sterol dehydrogenase (ERG26)
25. 5α-cholesta-8,24-dien-3-one + Hydrogen Ion + NADPH => NADP + Zymosterol; catalyst: 3-keto sterol reductase (ERG27)
26. S-Adenosylmethionine + Zymosterol => S-Adenosylhomocysteine + Hydrogen Ion + fecosterol; catalyst: Sterol 24-C-methyltransferase (ERG6); EC 2.1.1.41
27. fecosterol => Episterol; catalyst: C-8 sterol isomerase (ERG2); EC 5.-.-.-
28. Hydrogen Ion + Oxygen + Episterol + ferrocytochrome c => Water + 5,7,24(28)-Ergostatrienol + ferricytochrome c; catalyst: C-5 sterol desaturase (ERG3); EC 1.14.19.20
29. Hydrogen Ion + Oxygen + 5,7,24(28)-Ergostatrienol + NADPH => Water + NADP + ergosta-5,7,22,24(28)-tetraen-3-β-ol; catalyst: C-22 sterol desaturase (ERG5); EC 1.14.19.41
30. Hydrogen Ion + ergosta-5,7,22,24(28)-tetraen-3-β-ol + NADPH => NADP + Ergosterol; catalyst: C-24 sterol reductase (ERG4); EC 1.3.1.71

Linked pathways:
Butyrate Metabolism (SMP0000073) via Acetoacetyl-CoA; Valine, Leucine, and Isoleucine Degradation (SMP0000032) via Acetyl-CoA; Fatty Acid Metabolism (SMP0000051) via Acetyl-CoA; Tryptophan Metabolism (SMP0000063) via Acetyl-CoA; Pyruvate Metabolism (SMP0000060) via Acetyl-CoA, Acetoacetyl-CoA

References:
PMID 9244250, PMID 11698677, PMID 1779710, PMID 10355117, PMID 15169949, PMID 8626466, PMID 1846667, PMID 2681213, PMID 9988781, PMID 14638499, PMID 8561481, PMID 8277826, PMID 1715273, PMID 1872029

Pathway: Steroid Biosynthesis (SMP0002381, PW002482)